# Probable ATP-dependent RNA helicase DDX49 (gene DDX49, UniProt Q9Y6V7, HMDBP11679, locus 19p12); also called DEAD box protein 49

Organism: Homo sapiens
EC: 3.6.4.13

## Associated metabolites
Adenosine triphosphate; Water; ADP; Phosphate

## Gene Ontology
Molecular function: ATP-dependent helicase activity; RNA binding; ATP binding